enabled by gpr39 Drer
GO-CAM causal activity model. Organism: Danio rerio.
Gene products: gpr39

Activities:
1. activity of gpr39 [PMID 32916170]
   is causally upstream of or within G protein-coupled receptor signaling pathway [PMID 32916170]